A lipid-related gene of Macaca mulatta (LIPID MAPS Proteome Database).

Similarity: Contains START domain.
GO function: lipid binding (IEA)
GO process: signal transduction (IEA)
GO component: intracellular (IEA)
Domains: Rho GTPase activation protein; Rho GTPase-activating protein domain; START-like domain; START_lipid-bd_dom; Sterile alpha motif, type 2; Sterile alpha motif/pointed domain

Together, these records describe STARD13, StAR-related lipid transfer (START) domain containing 13 (Macaca mulatta).